Relations of Homo sapiens JADE1 in Comparative Toxicogenomics Database, through Pathway Commons
Pathway Commons computed the links between genes from records about chemicals. Many just mean that two genes share a chemical or a treatment in the cited papers.

JADE1 has its expression controlled by INS [PMID 28628672]; NOG [PMID 27188386].
JADE1 has its state changed by AQP7 [PMID 11972053, 32406909]; AQP9 [PMID 11972053, 19341753, 32406909]; AS3MT [PMID 28537708, 32406909]; CTSL [PMID 23968587, 32406909]; GSTO1 [PMID 16930657, 32406909]; PNP [PMID 12928150, 19248796, 32406909]; SLCO1B1 [PMID 16479312, 32406909].
JADE1 is affected by 2-methylcholine [PMID 21179406]; 3-isobutyl-1-methyl-7H-xanthine [PMID 28628672]; Arsenic [PMID 25304211]; CGP 52608 [PMID 28238834]; FR900359 [PMID 37730182]; N-methyl-4-phenylpyridinium [PMID 24810058]; Resveratrol [PMID 23557933]; aflatoxin B1 [PMID 21641981]; all-trans-retinoic acid [PMID 21934132, 33167477]; aristolochic acid A [PMID 33212167]; arsenite(3-) [PMID 32406909]; atrazine [PMID 22378314]; benzo[a]pyrene [PMID 20064835, 26238291]; benzo[a]pyrene diol epoxide I [PMID 19150397]; bisphenol A [PMID 27685785, 28628672, 33221593]; bisphenol F [PMID 28628672]; butanal [PMID 26079696]; cadmium atom [PMID 35301059]; cisplatin [PMID 27392435]; copper(II) sulfate [PMID 19549813]; cyclosporin A [PMID 19770486, 27989131]; dexamethasone [PMID 25047013, 28628672]; dorsomorphin [PMID 27188386]; formaldehyde [PMID 20655997]; hydrogen peroxide [PMID 20044591].
JADE1 is affected by indometacin [PMID 28628672]; methylmercury chloride [PMID 28001369]; microcystin-LR [PMID 27796937]; nickel atom [PMID 25583101]; p-chloromercuribenzoic acid [PMID 26272509, 27188386]; paracetamol [PMID 29067470, 33387578]; phenylmercury acetate [PMID 26272509, 27188386]; progesterone [PMID 19690047, 20864642, 21795739]; theophylline [PMID 18951874]; trichostatin A [PMID 24935251, 26272509, 27188386]; valproic acid [PMID 19101580, 23179753, 24935251, 25979313, 26272509, 27188386 and 2 more].
JADE1 is in a complex with G3BP1; RORA.